# D-Fructose
KEGG compound C00095
Also called: Levulose; Fruit sugar; D-arabino-Hexulose

Properties
  Formula: C6H12O6
  Exact mass: 180.0634
  Mol weight: 180.16

Reactions
  ATP + D-Fructose <=> ADP + D-Fructose 6-phosphate (R00760, EC 2.7.1.1, 2.7.1.4)
  Sucrose + H2O <=> D-Fructose + D-Glucose (R00801, EC 3.2.1.10, 3.2.1.20)
  Sucrose + Orthophosphate <=> D-Fructose + D-Glucose 1-phosphate (R00803, EC 2.4.1.7)
  UDP-glucose + D-Fructose <=> UDP + Sucrose (R00806, EC 2.4.1.13)
  Mannitol + 2 Ferricytochrome c <=> D-Fructose + 2 Ferrocytochrome c + 2 H+ (R00865, EC 1.1.2.2)
  ATP + D-Fructose <=> ADP + D-Fructose 1-phosphate (R00866, EC 2.7.1.3)
  ATP + D-Fructose <=> ADP + beta-D-Fructose 6-phosphate (R00867, EC 2.7.1.1, 2.7.1.4)
  Mannitol + NAD+ <=> D-Fructose + NADH + H+ (R00868, EC 1.1.1.11, 1.1.1.67)
  Mannitol + NADP+ <=> D-Fructose + NADPH + H+ (R00870, EC 1.1.1.138)
  beta-D-Fructose 2-phosphate + H2O <=> D-Fructose + Orthophosphate (R00872, EC 3.1.3.-)
  D-Fructose + Ubiquinone <=> 5-Dehydro-D-fructose + Ubiquinol (R00873, EC 1.1.5.14)
  D-Fructose + D-Glucose <=> D-Glucono-1,5-lactone + D-Sorbitol (R00874, EC 1.1.99.28)
  D-Sorbitol + NAD+ <=> D-Fructose + NADH + H+ (R00875, EC 1.1.1.14, 1.1.1.15)
  ITP + D-Fructose <=> IDP + D-Fructose 6-phosphate (R00876, EC 2.7.1.1)
  D-Mannose <=> D-Fructose (R00877, EC 5.3.1.7)
  alpha-D-Glucose <=> D-Fructose (R00878, EC 5.3.1.5)
  Fructan(n+1) + H2O <=> D-Fructose + Fructan(n) (R00879, EC 3.2.1.80)
  dATP + D-Fructose <=> dADP + D-Fructose 6-phosphate (R01140, EC 2.7.1.1)
  Sucrose + Amylose <=> D-Fructose + Amylose (R01823, EC 2.4.1.4)
  Sucrose + Dextran <=> D-Fructose + Dextran (R02120, EC 2.4.1.125, 2.4.1.5)
  Raffinose + H2O <=> Melibiose + D-Fructose (R02410, EC 3.2.1.26)
  Protein N(pi)-phospho-L-histidine + D-Fructose <=> Protein histidine + D-Fructose 1-phosphate (R03232, EC 2.7.1.202)
  Stachyose + H2O <=> D-Gal alpha 1->6D-Gal alpha 1->6D-Glucose + D-Fructose (R03635, EC 3.2.1.26)
  Sucrose 6-phosphate + H2O <=> D-Fructose + D-Glucose 6-phosphate (R03921, EC 3.2.1.26)
  Sucrose + Orthophosphate <=> D-Fructose + D-Glucose 1-phosphate (R06034, EC 2.4.1.7)
  UDP-D-glucose + D-Fructose <=> Sucrose + UDP (R06036, EC 2.4.1.13)
  1,4-alpha-D-Glucan(n) + Sucrose <=> 1,4-alpha-D-Glucan(n+1) + D-Fructose (R06052, EC 2.4.1.4)
  1,6-alpha-D-Glucan(n) + Sucrose <=> 1,6-alpha-D-Glucan(n+1) + D-Fructose (R06066, EC 2.4.1.125, 2.4.1.5)
  Sucrose + H2O <=> D-Fructose + D-Glucose (R06087, EC 3.2.1.20, 3.2.1.48)
  Raffinose + H2O <=> Melibiose + D-Fructose (R06100, EC 3.2.1.26)
  Stachyose + H2O <=> Manninotriose + D-Fructose (R06101, EC 3.2.1.26)
  G10535(n+1) + H2O <=> D-Fructose + G10535(n) (R06208, EC 3.2.1.80)
  Acyl phosphate + D-Fructose <=> Carboxylate + D-Fructose 6-phosphate (R08406, EC 2.7.1.61)
  Acyl phosphate + D-Fructose <=> Carboxylate + D-Fructose 1-phosphate (R08407, EC 2.7.1.61)
  D-Fructose 1-phosphate + H2O <=> D-Fructose + Orthophosphate (R08548, EC 3.1.3.68)
  D-Fructose + NADP+ <=> 5-Dehydro-D-fructose + NADPH + H+ (R08651, EC 1.1.1.124)
  ADP + Sucrose <=> ADP-glucose + D-Fructose (R08676, EC 2.4.1.13)
  D-Psicose <=> D-Fructose (R10817, EC 5.1.3.30, 5.1.3.31)
  Sucrose + Dextran <=> D-Fructose + (1->6)-alpha-D-Glucan containing a (1->3)-alpha-D-glucose branch (R12349, EC 2.4.1.362)
  Sucrose + 1,3-alpha-D-Glucan(n) <=> D-Fructose + 1,3-alpha-D-Glucan(n+1) (R12527, EC 2.4.1.372)
  Sucrose + Dextran <=> D-Fructose + (1->6)-alpha-D-Glucan containing a (1->2)-alpha-D-glucose branch (R12528, EC 2.4.1.373)
  Palatinose + H2O <=> alpha-D-Glucose + D-Fructose (R13126, EC 3.2.1.219)
  3-Ketosucrose + H2O <=> 3-Dehydro-D-glucopyranose + D-Fructose (R13128, EC 3.2.1.218)

Pathways
  Fructose and mannose metabolism (map00051)
  Galactose metabolism (map00052)
  Starch and sucrose metabolism (map00500)
  Amino sugar and nucleotide sugar metabolism (map00520)
  Metabolic pathways (map01100)
  Biosynthesis of secondary metabolites (map01110)
  Microbial metabolism in diverse environments (map01120)
  Biosynthesis of nucleotide sugars (map01250)
  ABC transporters (map02010)
  Phosphotransferase system (PTS) (map02060)
  Taste transduction (map04742)
  Insulin resistance (map04931)
  Carbohydrate digestion and absorption (map04973)
  Diabetic cardiomyopathy (map05415)

Classification
  Compounds with biological roles > Carbohydrates > Monosaccharides > Ketoses

Comment
  D-Fructose (pyranose)
  D-Fructose (open-chain)
  L-Fructose

Cross-references
  CAS: 57-48-7
  PubChem: 3395
  ChEBI: 15824 37721
  KNApSAcK: C00033848
  PDB-CCD: FRU[PDBj] Z9N[PDBj]
  J-GLOBAL: J4.580B
